MNXR207208: reaction in the MetaNetX namespace

Reaction: L-citrulline [side 1] + L-methionine [side 2] = L-citrulline [side 2] + L-methionine [side 1]
Mass and charge balanced. Transport between compartments.

The same reaction in each source database:
- VMH r2060: L-methionine [cytosol] + L-citrulline [extracellular] => L-citrulline [cytosol] + L-methionine [extracellular]
